MNXR184096: reaction in the MetaNetX namespace

Reaction: 2 H(+) + 2 NADPH + a 4-H-anthocyanidin with a 3-hydroxy group = 2 NADP(+) + 2S-3R-Flavan-3-ols
Mass and charge balanced.
Compounds:
- H(+) (MNXM1; mnx:PROTON), H, charge 1, SMILES [H+]
- NADPH (MNXM738702; chebi:57783), C21H26N7O17P3, charge -4, SMILES NC(=O)C1=CN([C@@H]2O[C@H](COP(=O)([O-])OP(=O)([O-])OC[C@H]3O[C@@H](N4C=NC5=C4N=CN=C5N)[C@H](OP(=O)([O-])[O-])[C@@H]3O)[C@@H](O)[C@H]2O)C=CC1
- a 4-H-anthocyanidin with a 3-hydroxy group (MNXM742166; chebi:138177), C15HO2*9, charge 0, SMILES [*]C1=C([*])C([*])=C(C2=[O+]C3=C([*])C([*])=C([*])C([*])=C3C=C2[O-])C([*])=C1[*]
- NADP(+) (MNXM5; chebi:58349), C21H25N7O17P3, charge -3, SMILES NC(=O)C1=CC=C[N+]([C@@H]2O[C@H](COP(=O)([O-])OP(=O)([O-])OC[C@H]3O[C@@H](N4C=NC5=C4N=CN=C5N)[C@H](OP(=O)([O-])[O-])[C@@H]3O)[C@@H](O)[C@H]2O)=C1
- 2S-3R-Flavan-3-ols (MNXM744180; seedM:cpd36179), C15H5O2*9, charge 0, SMILES [*]C1=C([*])C([*])=C([C@@H]2OC3=C([*])C([*])=C([*])C([*])=C3C[C@H]2O)C([*])=C1[*]

The same reaction in each source database:
- ModelSEED rxn41520: 2 NADP + 2S-3R-Flavan-3-ols = 2 NADPH + 2 H+ + 3-OH-Anthocyanidins
